DYRK2 (Homo sapiens): relations recorded in HumanCyc
The pairs below are inferred automatically from reactions and complexes. Any citations are for those, not for the pair itself.

DYRK2 catalyses a step that follows the step catalysed by OGA [PMID 11788610].
DYRK2 controls consumption of Protein serine.